HPV16E7 Affibody as a Novel Potential Therapeutic Agent for Treating Cervical Cancer Is Likely Internalized through Dynamin and Caveolin-1 Dependent Endocytosis
The HPV16E7 Affibody as a Novel Potential Therapeutic Agent for Treating Cervical Cancer Is Likely Internalized through Dynamin and Caveolin-1 Dependent Endocytosis. Qingyuan Zhang, et al. Biomolecules. 2022 Aug;12(8):1114. PMC9405713, F9

A schematic model to summarize the internalization pathway of ZHPV16E7384 and its effect on the cell proliferation related pathway.

Automatic matches of the figure's words to Homo sapiens gene names (unchecked): E2F1, CCND1, CDK4
